Pathway figure: Biosynthesis of Largimycins in Streptomyces argillaceus Involves Transient Beta-Alkylation and Cryptic Halogenation Steps Unprecedented in the Leinamycin Family
Paper: Biosynthesis of Largimycins in Streptomyces argillaceus Involves Transient β-Alkylation and Cryptic Halogenation Steps Unprecedented in the Leinamycin Family. Adriana Becerril, et al. ACS Chem Biol. 2022 Aug 19;17(8):2320-2331. PMC9396626, F5

Caption: Proposed biosynthetic pathway for β-alkylation at C3 in largimycins. Biosynthetic pathway in the wild type strain (a). Formation of accumulated compounds in S. argillaceus ΔlrgKLM1 (b). DC, decarboxylase; R, reductase; T, acetyl transferase.
